neoagarotetraose (cpd23871) in ModelSEED biochemistry

formula C24H38O19, charge 0, mass 630.0; SMILES OC[C@H]1O[C@@H](O)[C@H](O)[C@@H](O[C@@H]2O[C@H]3CO[C@@H]([C@@H]2O)[C@@H]3O[C@@H]2O[C@H](CO)[C@H](O)[C@H](O[C@@H]3O[C@H]4CO[C@@H]([C@@H]3O)[C@@H]4O)[C@H]2O)[C@H]1O; InChIKey XASQSRDYYCWSME-YGYOOBKXSA-N

MetaCyc CPD-13434

Formed in:
- H2O [inside] + ATP [inside] + neoagarotetraose [outside] => ADP [inside] + Phosphate [inside] + H+ [inside] + neoagarotetraose [inside] (rxn18531, EC 3.6.3.18)
- H2O + Agaroses <=> 3,6-anhydro-alpha-L-galactopyranosyl-(1->3)-D-galactose + neoagarotetraose (rxn22889, EC 3.2.1.81)
- H2O + Agaroses <=> neoagarotetraose + neoagarohexaose (rxn22891, EC 3.2.1.81)
Consumed in:
- H2O + neoagarotetraose <=> 3,6-anhydro-alpha-L-galactopyranose + agarotriose (rxn22895, EC 3.2.1.159)